An enzyme

The enzyme described above: Deleted entry
EC 5.3.1.2
Class: Isomerases > Intramolecular oxidoreductases > Interconverting aldoses and ketoses, and related compounds

Comment:
* Deleted entry: erythrose isomerase

History:
* EC 5.3.1.2 created 1961, deleted 1976
